Relations of Homo sapiens PABPC5 in Comparative Toxicogenomics Database, through Pathway Commons
This database curates links between chemicals and genes. Its gene-to-gene pairs are inferred by rule, often only because both genes are linked to the same chemical, so the cited papers may not show a direct effect.

PABPC5 has its expression controlled by NOG [PMID 27188386].
PABPC5 is affected by CGP 52608 [PMID 28238834]; benzo[a]pyrene [PMID 22316170, 27901495]; dorsomorphin [PMID 27188386]; methylmercury chloride [PMID 28001369]; panobinostat [PMID 26272509]; permethrin [PMID 37047231]; phenylmercury acetate [PMID 27188386]; sunitinib [PMID 31533062]; trichostatin A [PMID 24935251]; valproic acid [PMID 23179753, 24383497, 24935251, 26272509, 27188386, 28001369]; vorinostat [PMID 27188386].
PABPC5 is in a complex with RORA.